# 7-Cyano-7-carbaguanine
KEGG compound C15996
Also called: 7-Cyano-7-deazaguanine; PreQ0

## Properties
  Formula: C7H5N5O
  Exact mass: 175.0494
  Mol weight: 175.15

## Reactions
  7-Aminomethyl-7-carbaguanine + 2 NADP+ <=> 7-Cyano-7-carbaguanine + 2 NADPH + 2 H+ (R07605, EC 1.7.1.13)
  2 ATP + Ammonia + 7-Carboxy-7-carbaguanine <=> 2 AMP + 2 Diphosphate + 7-Cyano-7-carbaguanine (R09978, EC 6.3.4.20)

## Pathways
  Folate biosynthesis (map00790)
  Metabolic pathways (map01100)

## Modules
  PreQ1 biosynthesis, GTP => 7-Aminomethyl-7-deazaguanine (M00988)

## Cross-references
  PubChem: 47205307
  ChEBI: 45075
  PDB-CCD: PQ0[PDBj]
  J-GLOBAL: J2.722.757K
